SEED subsystem: Chlorophyll Biosynthesis

Functional roles, each with the reactions it catalyses.

Ribulose bisphosphate carboxylase (EC 4.1.1.39)
  rxn00018: H2O + CO2 + D-Ribulose 1,5-bisphosphate <=> 2 H+ + 2 3-Phosphoglycerate
Ribulose bisphosphate carboxylase large chain (EC 4.1.1.39)
  rxn00018: H2O + CO2 + D-Ribulose 1,5-bisphosphate <=> 2 H+ + 2 3-Phosphoglycerate
Protoporphyrin IX Mg-chelatase subunit D (EC 6.6.1.1)
  rxn02733: H2O + ATP + Mg + Protoporphyrin <=> ADP + Phosphate + 3 H+ + Mg-protoporphyrin IX
Protoporphyrin IX Mg-chelatase subunit H (EC 6.6.1.1)
  rxn02733: H2O + ATP + Mg + Protoporphyrin <=> ADP + Phosphate + 3 H+ + Mg-protoporphyrin IX
Protoporphyrin IX Mg-chelatase subunit I (EC 6.6.1.1)
  rxn02733: H2O + ATP + Mg + Protoporphyrin <=> ADP + Phosphate + 3 H+ + Mg-protoporphyrin IX
Mg-protoporphyrin O-methyltransferase (EC 2.1.1.11)
  rxn02959: S-Adenosyl-L-methionine + Mg-protoporphyrin IX <=> S-Adenosyl-homocysteine + Mg-Protoporphyrin IX 13-monomethyl ester
Mg protoporphyrin IX monomethyl ester oxidative cyclase (aerobic) (EC 1.14.13.81)
  rxn04152: NADPH + O2 + H+ + Mg-Protoporphyrin IX 13-monomethyl ester => H2O + NADP + 13(1)-Hydroxy-Mg-protoporphyrin IX 13-monomethyl ester
  rxn04153: NADPH + O2 + H+ + 13(1)-Hydroxy-Mg-protoporphyrin IX 13-monomethyl ester => 2 H2O + NADP + 13(1)-Oxo-Mg-protoporphyrin IX 13-monomethyl ester
  rxn04154: NADPH + O2 + H+ + 13(1)-Oxo-Mg-protoporphyrin IX 13-monomethyl ester => 2 H2O + NADP + Divinylprotochlorophyllide
Protein BchJ, involved in reduction of C-8 vinyl of divinyl protochlorophyllide
  rxn04158: 2 H+ + Divinylprotochlorophyllide <=> Protochlorophyllide
Light-independent protochlorophyllide reductase iron-sulfur ATP-binding protein ChlL (EC 1.18.-.-)
  rxn04160: H2O + ATP + H+ + Protochlorophyllide <=> ADP + Phosphate + Chlorophyllide
Light-independent protochlorophyllide reductase subunit B (EC 1.18.-.-)
  rxn04160: H2O + ATP + H+ + Protochlorophyllide <=> ADP + Phosphate + Chlorophyllide
Light-independent protochlorophyllide reductase subunit N (EC 1.18.-.-)
  rxn04160: H2O + ATP + H+ + Protochlorophyllide <=> ADP + Phosphate + Chlorophyllide
Light-dependent protochlorophyllide reductase (EC 1.3.1.33)
  rxn02716: NADP + Chlorophyllide <=> NADPH + H+ + Protochlorophyllide
  rxn04162: NADP + Divinyl chlorophyllide a <=> NADPH + H+ + Divinylprotochlorophyllide
Divinyl protochlorophyllide a 8-vinyl-reductase (EC 1.3.1.75)
  rxn04159: NADPH + H+ + Divinyl chlorophyllide a <=> NADP + Chlorophyllide
  rxn04705: NADPH + H+ + Divinylprotochlorophyllide <=> NADP + Protochlorophyllide
Chlorophyll a synthase ChlG (EC 2.5.1.62)
  rxn04161: 2 H+ + Chlorophyllide + Phytyl diphosphate <=> PPi + Chlorophyll a
Mg-protoporphyrin IX monomethyl ester oxidative cyclase (anaerobic) (EC 1.14.13.81)
  rxn11940: NADH + H+ + 13(1)-Hydroxy-Mg-protoporphyrin IX 13-monomethyl ester => H2O + NAD + Mg-Protoporphyrin IX 13-monomethyl ester
  rxn11941: NAD + 13(1)-Hydroxy-Mg-protoporphyrin IX 13-monomethyl ester <=> NADH + H+ + 13(1)-Oxo-Mg-protoporphyrin IX 13-monomethyl ester
  rxn11942: NAD + 13(1)-Oxo-Mg-protoporphyrin IX 13-monomethyl ester <=> NADH + H+ + Divinylprotochlorophyllide

Class: Cofactors, Vitamins, Prosthetic Groups, Pigments > Tetrapyrroles